TTK (Homo sapiens): relations recorded in Comparative Toxicogenomics Database
Gene-to-gene relations here were derived automatically, often by joining two papers through a shared chemical. They need not mean that one gene acts on the other.

TTK has its expression controlled by NOG [PMID 27188386].
TTK is affected by (-)-epigallocatechin 3-gallate [PMID 22079256]; 17beta-estradiol [PMID 18310284, 19167446, 20106945]; 2,3,7,8-tetrachlorodibenzodioxine [PMID 22298810, 22574217, 26377647]; 2-methylcholine [PMID 21179406]; 2-palmitoylglycerol [PMID 37199045]; 5-azacytidine [PMID 18720364]; Dasatinib [PMID 20579391]; Enterolactone [PMID 19167446]; FR900359 [PMID 37730182]; GW 4064 [PMID 31437187]; N-Nitrosopyrrolidine [PMID 32234424]; N-methyl-4-phenylpyridinium [PMID 24810058]; PhIP [PMID 16120219]; Resveratrol [PMID 15767336, 19167446]; T-2 toxin [PMID 31299295, 34581912]; acrylamide [PMID 32763439]; aflatoxin B1 [PMID 20106945]; aflatoxin M1 [PMID 30928695]; all-trans-retinoic acid [PMID 33167477]; aristolochic acid A [PMID 33212167]; azathioprine [PMID 22623647]; benzo[a]pyrene [PMID 16120219, 19770486, 20064835, 21632981, 27901495, 32417428 and 1 more]; benzo[a]pyrene diol epoxide I [PMID 20018196, 20382639]; bis(2-chloroethyl) sulfide [PMID 18955075, 25102026]; bisphenol A [PMID 25181051, 29275510, 31601247].
TTK is affected by calcitriol [PMID 21592394]; cannabidiol [PMID 36519830]; cisplatin [PMID 21858171]; copper(II) sulfate [PMID 19549813]; coumarin [PMID 35688186]; coumestrol [PMID 19167446]; cryptolepine [PMID 16120219]; cyclosporin A [PMID 20106945, 21632981]; cylindrospermopsin [PMID 30905859]; deguelin [PMID 33512557]; deoxynivalenol [PMID 31863870]; diallyl trisulfide [PMID 34995734]; dicrotophos [PMID 28302478]; dorsomorphin [PMID 27188386]; etoposide [PMID 16120219]; fulvestrant [PMID 19016759]; genistein [PMID 18847459]; geraniol [PMID 27683099]; irinotecan [PMID 15956246]; kojic acid [PMID 16595896]; leflunomide [PMID 28988120]; lucanthone [PMID 21148553]; nickel atom [PMID 25583101]; palbociclib [PMID 22869556]; paracetamol [PMID 22230336, 26690555, 29067470, 33387578].
TTK is affected by perfluorononanoic acid [PMID 32588087]; perfluorooctanoic acid [PMID 36326898]; phytoestrogen [PMID 18310284]; picoxystrobin [PMID 33512557]; piroxicam [PMID 21858171]; potassium chromate [PMID 22079256]; propanal [PMID 26079696]; pyrimidifen [PMID 33512557]; quercetin [PMID 21632981]; ribonucleotide; rotenone [PMID 33512557]; sirolimus [PMID 19016759]; sodium arsenite [PMID 29301061, 29361514]; sulforaphane [PMID 31838189]; sunitinib [PMID 31533062]; temozolomide [PMID 31758290]; testosterone [PMID 21592394, 33359661]; thalidomide [PMID 18720364]; thapsigargin [PMID 19442820]; thifluzamide [PMID 33512557]; trichostatin A [PMID 26272509, 27188386]; troglitazone [PMID 19140230]; valproic acid [PMID 23179753, 27188386, 28001369]; zoledronic acid [PMID 24714768].